Ortholog: palmitoyltransferase ZDHHC14/18
KEGG ortholog K16675
Symbol: ZDHHC14_18
EC: 2.3.1.225

[Pathways]
* Hippo signaling pathway - fly (map04391)

[Functional classification]
* Enzymes > 2. Transferases > 2.3  Acyltransferases > 2.3.1  Transferring groups other than aminoacyl groups > 2.3.1.225  protein S-acyltransferase

[Genes in model organisms]
* Homo sapiens (human): ZDHHC14, ZDHHC18
* Mus musculus (house mouse): Zdhhc14, Zdhhc18
* Drosophila melanogaster (fruit fly): app
* Caenorhabditis elegans (nematode): dhhc-2
* Arabidopsis thaliana (thale cress): AT4G24630, AT5G50020
* Rattus norvegicus (rat): Zdhhc18, Zdhhc14
* Danio rerio (zebrafish): zdhhc18b, zdhhc18a, zdhhc14

[Cross-references]
* COG: COG5273
* GO: 0019706

[References]
* Matakatsu H and Blair SS. The DHHC palmitoyltransferase approximated regulates Fat signaling and Dachs localization and activity. Curr Biol 18:1390-5 (2008) doi:10.1016/j.cub.2008.07.067
